cellobiose degradation locus of Streptococcus pneumoniae (PUL0585)
============================================================

Experimentally studied polysaccharide utilization locus (dbCAN-PUL).
Substrate: cellobiose
Direction: degradation
Organism: Streptococcus pneumoniae
Genome: CP000410.2, 274549-281092
Loci: celA-celD
Evidence: microarray, gene deletion mutant and growth assay, beta-galactosidase assays
PMID: 21778207
CAZyme families: GH1
Paper: CelR-mediated activation of the cellobiose-utilization gene cluster in Streptococcus pneumoniae. 21778207, Microbiology (Reading). 2011 Oct;157(Pt 10):2854-2861. doi: 10.1099/mic.0.051359-0. Epub 2011 Jul 21.

The human pathogen Streptococcus pneumoniae harbours many genes encoding phosphotransferase systems and sugar ABC (ATP-binding cassette) transporters, including systems for the utilization of the beta-glucoside sugar cellobiose. In this study, we show that the transcriptional regulator CelR, which has previously been found to be important for pneumococcal virulence, activates the expression of the cellobiose-utilization gene cluster (cel locus) of S. pneumoniae. Expression directed by the two promoters present in the cel locus was increased in the presence of cellobiose as sole carbon source in the medium, while expression decreased in the presence of glucose in the medium. Furthermore, we have predicted a 22 bp putative CelR regulatory site (5'-YTTTCCWTAWCAWTWAGGAAAA-3') in the promoters of celA and celB, and in silico analysis showed that it is highly conserved in other pathogenic streptococci as well. Promoter truncations of celA and celB, where the half or full CelR regulatory site was deleted, confirmed that the CelR-binding site in PcelA and PcelB is functional. Transcriptome studies with the celR mutant and in silico prediction of the CelR regulatory site in the entire D39 genome sequence show that the cel locus is the only cluster of genes under the direct control of CelR. Therefore, CelR is a regulator dedicated to the cellobiose-dependent transcriptional activation of the cel locus.

Genes in order:

SPD_0277 (bglA-1), 1-1437 (+): CAZyme, GH1
SPD_0278, 1489-1728 (+): transporter, TC 2.A.123.2.6
SPD_0279, 1858-2172 (+): PTS system, IIB component
SPD_0280, 2296-4269 (+): transcription factor, HTH_11,Mga,DBD-SUPERFAMILY + 0039384,DBD-SUPERFAMILY + 0039384
SPD_0281, 4279-4593 (+): transporter, TC 4.A.3.2.6
SPD_0282, 4612-5118 (+): membrane protein, putative
SPD_0283, 5198-6544 (+): transporter, TC 4.A.3.2.3